# hsa-miR-509-3p

Organism: Homo sapiens
Source: miRTarBase
Content: experimentally tested microRNA to target interactions; genes are those of the organism named

Repressed targets with strong evidence (4):
- CFTR (CF transmembrane conductance regulator): Luciferase reporter assay (site GACACACUGAAGAAGCACCAAUCAUGAAUU); PMID 23555973
- MAP3K8 (mitogen-activated protein kinase kinase kinase 8): Luciferase reporter assay, qRT-PCR, Western blot; PMID 25815776
- NTRK3 (neurotrophic receptor tyrosine kinase 3): Luciferase reporter assay (site GGUUGCCCCUUCUUCCCUCCAAUCAUCACUGUGC, GGUUGCCCCUUCUUCCCUCCAGUCAUCACUGUGC ); Luciferase reporter assay (site GGUUGCCCCUUCUUCCCUCCAAUCAUCACUGUGC); PMID 19370765, 21143953
- YAP1 (Yes1 associated transcriptional regulator): Luciferase reporter assay (site ACCAAUC, CAGAA----ACCAAUC); Luciferase reporter assay, westernblotting, rna-seq (site CCCAGUUAAAUGUUCACCAAUCA, UAAUUCAGAAUUCAUACCAAUCA); Luciferase reporter assay, Western blotting (site CCCAGUUAAAUGUUCACCAAUCA//UAAUUCAGAAUUCAUACCAAUCA); PMID 27036018, 33420363, 34715859

Weak evidence from HITS-CLIP, PMID 23313552 (4):
BCAR1, TM4SF1, MAP3K1, PLAC8

Weak evidence from HITS-CLIP, PMID 23824327 (2):
- CBX8 (chromobox 8)
- EEA1 (early endosome antigen 1)

Weak evidence from HITS-CLIP, PMID 27418678 (1):
- TNR (tenascin R)

Weak evidence from PAR-CLIP, PMID 20371350 (3):
- SUPT16H (SPT16 homolog, facilitates chromatin remodeling subunit)
- BLTP3A (bridge-like lipid transfer protein family member 3A)
- ARHGEF7 (Rho guanine nucleotide exchange factor 7)

Weak evidence from PAR-CLIP, PMID 21572407 (4):
- TVP23C (trans-golgi network vesicle protein 23 homolog C)
- DDAH1 (dimethylarginine dimethylaminohydrolase 1)
- RGR (retinal G protein coupled receptor)
- ANKS1A (ankyrin repeat and sterile alpha motif domain containing 1A)

Weak evidence from PAR-CLIP, PMID 22012620 (1):
DYRK2

Weak evidence from PAR-CLIP, PMID 22100165 (3):
ALPK3, HES2, SDC3

Weak evidence from PAR-CLIP, PMID 22291592 (1):
FITM2

Weak evidence from PAR-CLIP, PMID 23446348 (2):
- H1-0 (H1.0 linker histone)
- RTF1 (RTF1 homolog, Paf1/RNA polymerase II complex component)

Weak evidence from PAR-CLIP, PMID 23592263 (12):
BRWD3, COX10, EIF1AD, FEM1A, FN3K, HLA-A, INSIG1, NR1D2, RAD51D, VGLL4, ZFX, ZNF573

Weak evidence from PAR-CLIP, PMID 24398324 (1):
ZNF460

Weak evidence from PAR-CLIP, PMID 26701625 (1):
CBX5

Weak evidence from PAR-CLIP, PMID 27292025 (1):
NDNF

Weak evidence from qRT-PCR, PMID 27697095 (1):
- XIAP (X-linked inhibitor of apoptosis)
